Organism: Drosophila melanogaster

Ligands in cell-cell communication lists:
- hh (Protein hedgehog): listed by FlyPhoneDB, FlyPhoneDB2; HEDGEHOG signaling pathway; high rank; annotation

Receptor: smo
Protein name: Protein smoothened